# G patch domain-containing protein 1
KEGG ortholog K13123
Symbol: GPATCH1

[Functional classification]
KEGG Orthology (KO) > Brite Hierarchies > Protein families: genetic information processing > Spliceosome
Spliceosome > Complex C > Other components > Complex C specific factors

[Genes in model organisms]
Homo sapiens (human): GPATCH1
Mus musculus (house mouse): Gpatch1
Drosophila melanogaster (fruit fly): CG8833
Caenorhabditis elegans (nematode): gpch-1
Arabidopsis thaliana (thale cress): TGH
Rattus norvegicus (rat): Gpatch1
Danio rerio (zebrafish): gpatch1
Schizosaccharomyces pombe (fission yeast): gpl1
Oryza sativa japonica (Japanese rice): OsJ_21406

[References]
Krishnan S et al. Regulation of Toll-like receptor 2 interaction with Ecgp96 controls Escherichia coli K1 invasion of brain endothelial cells. Cell Microbiol 15:63-81 (2013) doi:10.1111/cmi.12026
